Protein BcsG homolog (bcsG, b3538, UniProt P37659)

Organism: Escherichia coli K-12 MG1655
General function: plasma membrane

Gene Ontology
Function: integral component of membrane; plasma membrane